rosmarinate synthase
KEGG ortholog K21425
Symbol: RAS
EC: 2.3.1.140

[Reactions catalysed]
Caffeoyl-CoA + (R)-3-(3,4-Dihydroxyphenyl)lactate <=> CoA + Rosmarinate (R03374)

[Pathways]
Tyrosine metabolism (map00350)
Metabolic pathways (map01100)

[Functional classification]
Enzymes > 2. Transferases > 2.3  Acyltransferases > 2.3.1  Transferring groups other than aminoacyl groups > 2.3.1.140  rosmarinate synthase

[Cross-references]
GO: 0050266

[References]
Weitzel C and Petersen M. Cloning and characterisation of rosmarinic acid synthase from Melissa officinalis L. Phytochemistry 72:572-8 (2011) doi:10.1016/j.phytochem.2011.01.039
